Regulon: CcpB regulon
Organism: Listeria monocytogenes EGD-e
Source: RegPrecise 3
Regulator type: Transcription factor
Regulation mode: repressor
Size: 2 genes in 1 operons
Method: comparative genomics reconstruction; positions are relative to the first gene's start codon
Regulator family: LacI
Regulator locus tag: lmo2737
Regulog: CcpB - Listeriaceae

Regulated operons:
Operon lmo2738-ccpB
  Site: CAAATTGTCCGGAATATTTA at -72 (score 6.7)
  lmo2738: Conserved hypothetical protein
  ccpB (lmo2737): Predicted transcriptional regulator CcpB, LacI family
